Automatic matches of the figure's words to Homo sapiens gene names (unchecked): PIK3R4, PIK3CB, PIK3CG, PIK3R6, PRKCH, PIK3R5, PRKCG, PRKAR2B, PRKCD, PIK3CA, PIK3CD, PRKAR1A, PRKCI, PRKACA, PRKAR2A, PRKACG, PRKCZ, PRKCE, PRKCA, PRKCQ, PRKCB, PRKAR1B, PIK3R3, PRKACB, PRKD3

Caption: Model for flow-mediated integrin suppression. For cells on collagen, onset of flow stimulates the junctional mechanoreceptor complex to trigger activation of integrin α2β1 through PI 3-kinase. Subsequent binding of integrins to collagen stimulates activation of PKA, which initiates a pathway that ultimately acts upon talin to suppress integrin αvβ3. For cells on FN or FG, onset of flow stimulates PI 3-kinase dependent activation of integrins α5β1 and αvβ3. Subsequent binding of these integrins to their ligands stimulates activation of PKCα, which initiates a pathway that ultimately acts upon talin to suppress integrin α2β1.
Paper: Matrix-specific Suppression of Integrin Activation in Shear Stress Signaling. A. Wayne Orr, et al. Mol Biol Cell. 2006 Nov;17(11):4686-4697. PMC1635406, Figure 10
Pathway figure: Flow-mediated integrin suppression
